MNXR143236: Mannose inositol phosphorylceramide synthase ceramide 3 26C (yeast specific)

Reaction: 100 GDP (MNXM1103285) + Mannose inositol phosphorylceramide ceramide 3 26C (MNXM12213) = 100 GDP-alpha-D-mannose (MNXM1104188) + Inositol phosphorylceramide ceramide 3 26C (yeast specific) (MNXM11889)
Not balanced or not checked.

The same reaction in each source database:
- BiGG MIPCS326_SC (Mannose inositol phosphorylceramide synthase ceramide 3 26C (yeast specific)): GDP C10H12N5O11P2 + H+ + 0.01 Mannose inositol phosphorylceramide  ceramide 3  26C  C5600H10900N100O1800P100 = GDP-D-mannose + 0.01 Inositol phosphorylceramide  ceramide 3  26C   yeast specific C5000H9900N100O1300P100
